Variant: ZAP70 mutation
KEGG variant 7535v1, Homo sapiens
Type: Loss of function
Gene: ZAP70  zeta chain of T cell receptor associated protein kinase 70

[Variations]
mutations; OmimVar: 176947

[Networks]
TCR/BCR signaling (nt06537)

[Diseases]
Combined immunodeficiency (H00093)
Infantile-onset multisystem autoimmune disease (H02540)

[References]
Latour S. Inherited immunodeficiencies associated with proximal and distal defects in T cell receptor signaling and co-signaling. Biomed J 45:321-333 (2022) doi:10.1016/j.bj.2022.01.013
